Curated chemical-gene interactions, Comparative Toxicogenomics Database
Organism: organism not stated

The compound results in decreased activity of protein:
- ABL1 (PMID 18632630)

Interactions in context:
- the compound inhibits the reaction [MET protein mutant form results in decreased susceptibility to ((3Z)-N-(3-chlorophenyl)-3-((3,5-dimethyl-4-((4-methylpiperazin-1-yl)carbonyl)-1H-pyrrol-2-yl)methylene)-N-methyl-2-oxo-2,3-dihydro-1H-indole-5-sulfonamide)] (PMID 18632630)

Compound: nilotinib (MeSH C498826)
